Pathway figure: Pathway of glutathione metabolism by EHP in the late stages of infection
Paper: Dynamic Interplay of Metabolic and Transcriptional Responses in Shrimp during Early and Late Infection Stages of Enterocytozoon hepatopenaei (EHP). Leiting Zhang, et al. Int J Mol Sci. 2023 Dec;24(23). PMC10706788, F13
Possible Homo sapiens genes, matched automatically to the figure's text: VV, LAP3, PEPB, PEPD

Caption: Schematic representation of the pathway of glutathione metabolism by EHP in the late stages of infection. Red boxes represent up-regulated DEGs, green boxes represent down-regulated DEGs, metabolites in yellow boxes are up-regulated SDMs, and metabolites in blue boxes are down-regulated SDMs
